Organism: Escherichia coli K-12 MG1655
EC: 2.7.8.31
General function: lipopolysaccharide biosynthetic process
Specific function: Is the initiating enzyme for colanic acid (CA) synthesis. Catalyzes the transfer of the glucose-1-phosphate moiety from UDP-Glc onto the carrier lipid undecaprenyl phosphate (C55-P), forming a phosphoanhydride bond yielding to glucosyl-pyrophosphoryl-undecaprenol (Glc-PP-C55). Also possesses a weak galactose-1-P transferase activity.

Gene Ontology
Function: colanic acid biosynthetic process; integral component of membrane; lipopolysaccharide biosynthetic process; plasma membrane; transferase activity, transferring glycosyl groups

Protein: UDP-glucose:undecaprenyl-phosphate glucose-1-phosphate transferase (wcaJ, b2047, UniProt P71241)